Organism: Homo sapiens

Regulation collected from pathway and interaction resources:
MYD88 (Myeloid differentiation primary response protein MyD88) activates [this gene product] [SIGNOR; PMID 20696886]
Binding partners, no direction known: TLR1 [HPRD, InnateDB; PMID 16482509]

Intercellular roles and location: intracellular, transmembrane, transmembrane predicted

Target: DHX36
Identifier: Q9H2U1
Protein name: ATP-dependent DNA/RNA helicase DHX36